Pathway: UDP-N-acetyl-alpha-D-glucosamine biosynthesis
Organism: Burkholderia pseudomallei (strain K96243)

Class: Nucleotide-sugar biosynthesis

Sub-pathway: N-acetyl-alpha-D-glucosamine 1-phosphate from alpha-D-glucosamine 6-phosphate (route II)
Step 2 of 2: Bifunctional protein GlmU, gene glmU (BPSL0313), UniProt Q63Y75, EC 2.7.7.23, 2.3.1.157
  alpha-D-glucosamine 1-phosphate + acetyl-CoA = N-acetyl-alpha-D-glucosamine 1-phosphate + CoA + H(+) [RHEA:13725]
  N-acetyl-alpha-D-glucosamine 1-phosphate + UTP + H(+) = UDP-N-acetyl-alpha-D-glucosamine + diphosphate [RHEA:13509]
  Cofactors: Mg(2+)
  Location: Cytoplasm
  Function: Catalyzes the last two sequential reactions in the de novo biosynthetic pathway for UDP-N-acetylglucosamine (UDP-GlcNAc). The C-terminal domain catalyzes the transfer of acetyl group from acetyl coenzyme A to glucosamine-1-phosphate (GlcN-1-P) to produce N-acetylglucosamine-1-phosphate (GlcNAc-1-P), which is converted into UDP-GlcNAc by the transfer of uridine 5-monophosphate (from uridine 5-triphosphate), a reaction catalyzed by the N-terminal domain.
  Evidence for the pathway: by sequence model

Sub-pathway: UDP-N-acetyl-alpha-D-glucosamine from N-acetyl-alpha-D-glucosamine 1-phosphate
Step 1 of 1: Bifunctional protein GlmU, gene glmU (BPSL0313), UniProt Q63Y75, EC 2.7.7.23, 2.3.1.157
  alpha-D-glucosamine 1-phosphate + acetyl-CoA = N-acetyl-alpha-D-glucosamine 1-phosphate + CoA + H(+) [RHEA:13725]
  N-acetyl-alpha-D-glucosamine 1-phosphate + UTP + H(+) = UDP-N-acetyl-alpha-D-glucosamine + diphosphate [RHEA:13509]
  Cofactors: Mg(2+)
  Location: Cytoplasm
  Evidence for the pathway: by sequence model
